adenylate kinase
Rhea reaction RHEA:12973 (part 2 of 3)

Enzyme classification: EC 2.7.4.3, adenylate kinase
Equation: AMP + ATP = 2 ADP
Participants:
- AMP [adenosine 5'-monophosphate(2−)]: CHEBI:456215; formula C10H12N5O7P, charge -2; SMILES Nc1ncnc2c1ncn2[C@@H]1O[C@H](COP(=O)([O-])[O-])[C@@H](O)[C@H]1O
- ATP [ATP(4−)]: CHEBI:30616; formula C10H12N5O13P3, charge -4; SMILES Nc1ncnc2c1ncn2[C@@H]1O[C@H](COP(=O)([O-])OP(=O)([O-])OP(=O)([O-])[O-])[C@@H](O)[C@H]1O
- 2 x ADP [ADP(3−)]: CHEBI:456216; formula C10H12N5O10P2, charge -3; SMILES Nc1ncnc2c1ncn2[C@@H]1O[C@H](COP(=O)([O-])OP(=O)([O-])[O-])[C@@H](O)[C@H]1O
Reaction SMILES (left to right): NC1=NC=NC2=C1N=CN2[C@@H]1O[C@H](COP(=O)([O-])[O-])[C@@H](O)[C@H]1O.NC1=NC=NC2=C1N=CN2[C@@H]1O[C@H](COP(=O)([O-])OP(=O)([O-])OP(=O)([O-])[O-])[C@@H](O)[C@H]1O>>NC1=NC=NC2=C1N=CN2[C@@H]1O[C@H](COP(=O)([O-])OP(=O)([O-])[O-])[C@@H](O)[C@H]1O.NC1=NC=NC2=C1N=CN2[C@@H]1O[C@H](COP(=O)([O-])OP(=O)([O-])[O-])[C@@H](O)[C@H]1O
Status: approved, chemically balanced.
Gene Ontology function: GO:0004017 AMP kinase activity
Cross-references: M-CSA M0290; Reactome R-HSA-110145.6; Reactome R-HSA-74220.7; Reactome R-HSA-110141.7; Reactome R-HSA-110144.6; EcoCyc ADENYL-KIN-RXN; MetaCyc ADENYL-KIN-RXN; KEGG R00127
Specific form of: a ribonucleoside 5'-triphosphate + AMP = a ribonucleoside 5'-diphosphate + ADP (RHEA:13749); a ribonucleoside 5'-phosphate + ATP = a ribonucleoside 5'-diphosphate + ADP (RHEA:24036)

- Drosophila ananassae (Fruit fly): Adk2, Adenylate kinase (B3MCQ5; by sequence model)
- Drosophila erecta (Fruit fly): Adk2, Adenylate kinase (B3NQ53; by sequence model)
- Drosophila grimshawi (Hawaiian fruit fly) (Idiomyia grimshawi): Adk2, Adenylate kinase (B4J672; by sequence model)
- Drosophila mojavensis (Fruit fly): Adk2, Adenylate kinase (B4KLY1; by sequence model)
- Drosophila pseudoobscura pseudoobscura (Fruit fly): Adk2, Adenylate kinase (Q290A8; by sequence model)
- Drosophila sechellia (Fruit fly): Adk2-1, Adenylate kinase (B4I2A8; by sequence model)
- Drosophila simulans (Fruit fly): Adk2, Adenylate kinase (B4QBH8; by sequence model)
- Drosophila virilis (Fruit fly): Adk2, Adenylate kinase (B4LP08; by sequence model)
- Drosophila willistoni (Fruit fly): Adk2, Adenylate kinase (B4MQT3; by sequence model)
- Drosophila yakuba (Fruit fly): Adk2, Adenylate kinase (B4PAR6; by sequence model)
- Ectopseudomonas mendocina (strain ymp) (Pseudomonas mendocina): adk, Adenylate kinase (A4XXP5; by sequence model)
- Edwardsiella ictaluri (strain 93-146): adk, Adenylate kinase (C5BD16; by sequence model)
- Ehrlichia sennetsu (strain ATCC VR-367 / Miyayama) (Neorickettsia sennetsu): adk, Adenylate kinase (Q2GEB9; by sequence model)
- Elusimicrobium minutum (strain Pei191): adk, Adenylate kinase (B2KEK1; by sequence model)
- Encephalitozoon cuniculi (strain GB-M1) (Microsporidian parasite): ECU06_0650, Adenylate kinase (Q8SVC2; by similarity)
- Endomicrobium trichonymphae: adk, Adenylate kinase (B1GZA3; by sequence model)
- Enterobacter sp. (strain 638): adk, Adenylate kinase (A4W7F8; by sequence model)
- Enterococcus faecalis (strain ATCC 700802 / V583): adk, Adenylate kinase (Q839E3; by sequence model)
- Eremothecium gossypii (strain ATCC 10895 / CBS 109.51 / FGSC 9923 / NRRL Y-1056) (Yeast) (Ashbya gossypii): ADK1, Adenylate kinase (Q74ZL1; by sequence model)
- Erwinia tasmaniensis (strain DSM 17950 / CFBP 7177 / CIP 109463 / NCPPB 4357 / Et1/99): adk, Adenylate kinase (B2VHX2; by sequence model)
- Erythrobacter litoralis (strain HTCC2594): adk, Adenylate kinase (Q2N9D3; by sequence model)
- Escherichia coli (strain 55989 / EAEC): adk, Adenylate kinase (B7L799; by sequence model)
- Escherichia coli (strain ATCC 8739 / DSM 1576 / NBRC 3972 / NCIMB 8545 / WDCM 00012 / Crooks): adk, Adenylate kinase (B1IZC0; by sequence model)
- Escherichia coli (strain K12 / DH10B): adk, Adenylate kinase (B1XFR1; by sequence model)
- Escherichia coli (strain K12 / MC4100 / BW2952): adk, Adenylate kinase (C4ZUS8; by sequence model)
- Escherichia coli (strain SE11): adk, Adenylate kinase (B6I0C6; by sequence model)
- Escherichia coli (strain SMS-3-5 / SECEC): adk, Adenylate kinase (B1LJN2; by sequence model)
- Escherichia coli O127:H6 (strain E2348/69 / EPEC): adk, Adenylate kinase (B7UKF4; by sequence model)
- Escherichia coli O139:H28 (strain E24377A / ETEC): adk, Adenylate kinase (A7ZIN4; by sequence model)
- Escherichia coli O157:H7: adk, Adenylate kinase (P69442; by sequence model)
- Escherichia coli O17:K52:H18 (strain UMN026 / ExPEC): adk, Adenylate kinase (B7N927; by sequence model)
- Escherichia coli O45:K1 (strain S88 / ExPEC): adk, Adenylate kinase (B7MDZ6; by sequence model)
- Escherichia coli O6:H1 (strain CFT073 / ATCC 700928 / UPEC): adk, Adenylate kinase (Q8FK84; by sequence model)
- Escherichia coli O6:K15:H31 (strain 536 / UPEC): adk, Adenylate kinase (Q0TKG7; by sequence model)
- Escherichia coli O7:K1 (strain IAI39 / ExPEC): adk, Adenylate kinase (B7NIF6; by sequence model)
- Escherichia coli O8 (strain IAI1): adk, Adenylate kinase (B7M3W6; by sequence model)
- Escherichia coli O81 (strain ED1a): adk, Adenylate kinase (B7MQI9; by sequence model)
- Escherichia coli O9:H4 (strain HS): adk, Adenylate kinase (A7ZXD2; by sequence model)
- Escherichia fergusonii (strain ATCC 35469 / DSM 13698 / CCUG 18766 / IAM 14443 / JCM 21226 / LMG 7866 / NBRC 102419 / NCTC 12128 / CDC 0568-73): adk, Adenylate kinase (B7LV13; by sequence model)
- Exiguobacterium artemiae (strain DSM 17290 / CCUG 55495 / CIP 109462 / JCM 13490 / 255-15) (Exiguobacterium sibiricum): adk, Adenylate kinase (B1YGX1; by sequence model)
- Exiguobacterium sp. (strain ATCC BAA-1283 / AT1b): adk, Adenylate kinase (C4KZM5; by sequence model)
- Fervidobacterium nodosum (strain ATCC 35602 / DSM 5306 / Rt17-B1): adk, Adenylate kinase (A7HM31; by sequence model)
- Finegoldia magna (strain ATCC 29328 / DSM 20472 / WAL 2508) (Peptostreptococcus magnus): adk, Adenylate kinase (B0RZT0; by sequence model)
- Flavobacterium johnsoniae (strain ATCC 17061 / DSM 2064 / JCM 8514 / BCRC 14874 / CCUG 350202 / NBRC 14942 / NCIMB 11054 / UW101) (Cytophaga johnsonae): adk, Adenylate kinase (A5FMV7; by sequence model)
- Flavobacterium psychrophilum (strain ATCC 49511 / DSM 21280 / CIP 103535 / JIP02/86): adk, Adenylate kinase (A6GZB9; by sequence model)
- Francisella philomiragia subsp. philomiragia (strain ATCC 25017 / CCUG 19701 / FSC 153 / O#319-036): adk, Adenylate kinase (B0TXR2; by sequence model)
- Francisella tularensis subsp. holarctica (strain FTNF002-00 / FTA): adk, Adenylate kinase (A7NBG3; by sequence model)
- Francisella tularensis subsp. holarctica (strain LVS): adk, Adenylate kinase (Q2A425; by sequence model)
- Francisella tularensis subsp. holarctica (strain OSU18): adk, Adenylate kinase (Q0BMG1; by sequence model)
- Francisella tularensis subsp. mediasiatica (strain FSC147): adk, Adenylate kinase (B2SGC2; by sequence model)
- Francisella tularensis subsp. novicida (strain ATCC 15482 / CCUG 33449 / U112): adk, Adenylate kinase (A0Q713; by sequence model)
- Francisella tularensis subsp. tularensis (strain FSC 198): adk, Adenylate kinase (Q14H66; by sequence model)
- Francisella tularensis subsp. tularensis (strain SCHU S4 / Schu 4): adk, Adenylate kinase (Q5NFR4; by sequence model)
- Francisella tularensis subsp. tularensis (strain WY96-3418): adk, Adenylate kinase (A4IYJ6; by sequence model)
- Fusobacterium nucleatum subsp. nucleatum (strain ATCC 25586 / DSM 15643 / BCRC 10681 / CIP 101130 / JCM 8532 / KCTC 2640 / LMG 13131 / VPI 4355): adk, Adenylate kinase (Q8RE31; by sequence model)
- Gemmatimonas aurantiaca (strain DSM 14586 / JCM 11422 / NBRC 100505 / T-27): adk, Adenylate kinase (C1A6S6; by sequence model)
- Geobacillus kaustophilus (strain HTA426): adk, Adenylate kinase (Q5L3R8; by sequence model)
- Geobacillus sp. (strain WCH70): adk, Adenylate kinase (C5D3T8; by sequence model)
- Geobacillus thermodenitrificans (strain NG80-2): adk, Adenylate kinase (A4IJK9; by sequence model)
- Geobacter sp. (strain M21): adk, Adenylate kinase (C6E4N6; by sequence model)
- Geobacter sulfurreducens (strain ATCC 51573 / DSM 12127 / PCA): adk, Adenylate kinase (Q749A8; by sequence model)
- Geotalea daltonii (strain DSM 22248 / JCM 15807 / FRC-32) (Geobacter daltonii): adk, Adenylate kinase (B9M6F7; by sequence model)
- Geotalea uraniireducens (strain Rf4) (Geobacter uraniireducens): adk, Adenylate kinase (A5GAW3; by sequence model)
- Giardia intestinalis (Giardia lamblia): Adenylate kinase (P49982; by similarity)
- Gillisella ampelina (strain ATCC BAA-846 / DSM 112012 / S4) (Agrobacterium vitis): adk, Adenylate kinase (B9JVQ8; by sequence model)
- Gloeobacter violaceus (strain ATCC 29082 / PCC 7421): adk, Adenylate kinase (Q7NKT5; by sequence model)
- Gluconacetobacter diazotrophicus (strain ATCC 49037 / DSM 5601 / CCUG 37298 / CIP 103539 / LMG 7603 / PAl5): adk, Adenylate kinase (A9H3J9; by sequence model)
- Haemophilus ducreyi (strain 35000HP / ATCC 700724): adk, Adenylate kinase (Q7VMY0; by sequence model)
- Haemophilus influenzae (strain 86-028NP): adk, Adenylate kinase (Q4QNJ1; by sequence model)
- Haemophilus influenzae (strain ATCC 51907 / DSM 11121 / KW20 / Rd): adk, Adenylate kinase (P24323; by sequence model)
- Haemophilus influenzae (strain PittEE): adk, Adenylate kinase (A5UAD6; by sequence model)
- Haemophilus influenzae (strain PittGG): adk, Adenylate kinase (A5UGF8; by sequence model)
- Hahella chejuensis (strain KCTC 2396): adk, Adenylate kinase (Q2SL21; by sequence model)
- Halalkalibacterium halodurans (strain ATCC BAA-125 / DSM 18197 / FERM 7344 / JCM 9153 / C-125) (Bacillus halodurans): adk, Adenylate kinase (P38372; by sequence model)
- Haloarcula marismortui (strain ATCC 43049 / DSM 3752 / JCM 8966 / VKM B-1809) (Halobacterium marismortui): adk, Adenylate kinase (Q5UXG8; by sequence model)
- Halobacterium salinarum (strain ATCC 29341 / DSM 671 / R1): OE_2506R, Putative adenylate kinase (B0R4Q3; by sequence model); adk, Adenylate kinase (B0R683; by sequence model)
- Halobacterium salinarum (strain ATCC 700922 / JCM 11081 / NRC-1) (Halobacterium halobium): adk, Adenylate kinase (Q9HPA7; by sequence model); VNG_1031C, Putative adenylate kinase (Q9HQS1; by sequence model)
- Halorhodospira halophila (strain DSM 244 / SL1) (Ectothiorhodospira halophila (strain DSM 244 / SL1)): adk, Adenylate kinase (A1WXY6; by sequence model)
- Hamiltonella defensa subsp. Acyrthosiphon pisum (strain 5AT): adk, Adenylate kinase (C4K7W8; by sequence model)
- Helicobacter hepaticus (strain ATCC 51449 / 3B1): adk, Adenylate kinase (Q7VFA6; by sequence model)
- Helicobacter pylori (strain ATCC 700392 / 26695) (Campylobacter pylori): adk, Adenylate kinase (P56104; by sequence model)
- Helicobacter pylori (strain DSM 105292 / G27): adk, Adenylate kinase (B5Z6Y9; by sequence model)
- Helicobacter pylori (strain HPAG1): adk, Adenylate kinase (Q1CTQ6; by sequence model)
- Helicobacter pylori (strain J99 / ATCC 700824) (Campylobacter pylori J99): adk, Adenylate kinase (Q9ZLL8; by sequence model)
- Helicobacter pylori (strain Shi470): adk, Adenylate kinase (B2UTK9; by sequence model)
- Heliobacterium modesticaldum (strain ATCC 51547 / Ice1): adk, Adenylate kinase (B0TC77; by sequence model)
- Herminiimonas arsenicoxydans: adk, Adenylate kinase (A4G7X8; by sequence model)
- Histophilus somni (strain 129Pt) (Haemophilus somnus): adk, Adenylate kinase (Q0I2Y5; by sequence model)
- Histophilus somni (strain 2336) (Haemophilus somnus): adk, Adenylate kinase (B0UT69; by sequence model)
- Histoplasma mississippiense (Darling's disease fungus): ADK1, Adenylate kinase (A6RHI1; by sequence model)
- Hydrogenobaculum sp. (strain Y04AAS1): adk, Adenylate kinase (B4U765; by sequence model)
- Hydrogenovibrio crunogenus (strain DSM 25203 / XCL-2) (Thiomicrospira crunogena): adk, Adenylate kinase (Q31DX5; by sequence model)
- Hyphomonas neptunium (strain ATCC 15444): adk, Adenylate kinase (Q0BYD5; by sequence model)
- Idiomarina loihiensis (strain ATCC BAA-735 / DSM 15497 / L2-TR): adk, Adenylate kinase (Q5QWR3; by sequence model)
- Jannaschia sp. (strain CCS1): adk, Adenylate kinase (Q28UT2; by sequence model)
- Janthinobacterium sp. (strain Marseille) (Minibacterium massiliensis): adk, Adenylate kinase (A6T169; by sequence model)
- Klebsiella pneumoniae subsp. pneumoniae (strain ATCC 700721 / MGH 78578): adk, Adenylate kinase (A6T5N7; by sequence model)
- Klebsiella variicola (strain 342) (Klebsiella pneumoniae): adk, Adenylate kinase (B5Y0N3; by sequence model)
- Kluyveromyces lactis (strain ATCC 8585 / CBS 2359 / DSM 70799 / NBRC 1267 / NRRL Y-1140 / WM37) (Yeast) (Candida sphaerica): ADK1, Adenylate kinase (Q6CK57; by sequence model)
- Kocuria rhizophila (strain ATCC 9341 / DSM 348 / NBRC 103217 / DC2201): adk, Adenylate kinase (B2GJ13; by sequence model)
- Kosmotoga olearia (strain ATCC BAA-1733 / DSM 21960 / TBF 19.5.1): adk, Adenylate kinase (C5CGI1; by sequence model)
- Laccaria bicolor (strain S238N-H82 / ATCC MYA-4686) (Bicoloured deceiver) (Laccaria laccata var. bicolor): ADK1, Adenylate kinase (B0D360; by sequence model)
- Lachnoclostridium phytofermentans (strain ATCC 700394 / DSM 18823 / ISDg) (Clostridium phytofermentans): adk, Adenylate kinase (A9KJH3; by sequence model)
- Lachnospira eligens (strain ATCC 27750 / DSM 3376 / VPI C15-48 / C15-B4) (Eubacterium eligens): adk, Adenylate kinase (C4Z2V1; by sequence model)
- Lacticaseibacillus casei (strain BL23) (Lactobacillus casei): adk, Adenylate kinase (B3WAJ7; by sequence model)
- Lactiplantibacillus plantarum (strain ATCC BAA-793 / NCIMB 8826 / WCFS1) (Lactobacillus plantarum): adk, Adenylate kinase (Q88XW5; by sequence model)
- Lactobacillus acidophilus (strain ATCC 700396 / NCK56 / N2 / NCFM): adk, Adenylate kinase (Q5FM70; by sequence model)
- Lactobacillus delbrueckii subsp. bulgaricus (strain ATCC 11842 / DSM 20081 / BCRC 10696 / JCM 1002 / NBRC 13953 / NCIMB 11778 / NCTC 12712 / WDCM 00102 / Lb 14): adk, Adenylate kinase (Q1GBJ7; by sequence model)
- Lactobacillus delbrueckii subsp. bulgaricus (strain ATCC BAA-365 / Lb-18): adk, Adenylate kinase (Q04BZ4; by sequence model)
- Lactobacillus gasseri (strain ATCC 33323 / DSM 20243 / BCRC 14619 / CIP 102991 / JCM 1131 / KCTC 3163 / NCIMB 11718 / NCTC 13722 / AM63): adk, Adenylate kinase (Q046A5; by sequence model)
- Lactobacillus helveticus (strain DPC 4571): adk, Adenylate kinase (A8YXM6; by sequence model)
- Lactobacillus johnsonii (strain CNCM I-12250 / La1 / NCC 533): adk, Adenylate kinase (Q74L69; by sequence model)
- Lactococcus lactis subsp. cremoris (Streptococcus cremoris): adk, Adenylate kinase (P27143; by sequence model)
- Lactococcus lactis subsp. cremoris (strain MG1363): adk, Adenylate kinase (A2RNN2; by sequence model)
- Lactococcus lactis subsp. cremoris (strain SK11): adk, Adenylate kinase (Q02W46; by sequence model)
- Lactococcus lactis subsp. lactis (strain IL1403) (Streptococcus lactis): adk, Adenylate kinase (P58117; by sequence model)
- Laribacter hongkongensis (strain HLHK9): adk, Adenylate kinase (C1D6J0; by sequence model)
- Latilactobacillus sakei subsp. sakei (strain 23K) (Lactobacillus sakei subsp. sakei): adk, Adenylate kinase (Q38UT2; by sequence model)
- Lawsonia intracellularis (strain PHE/MN1-00): adk, Adenylate kinase (Q1MRK3; by sequence model)
- Legionella pneumophila (strain Corby): adk, Adenylate kinase (A5IBQ3; by sequence model)
- Legionella pneumophila (strain Lens): adk, Adenylate kinase (Q5WWT7; by sequence model)
- Legionella pneumophila (strain Paris): adk, Adenylate kinase (Q5X5F4; by sequence model)
- Leifsonia xyli subsp. xyli (strain CTCB07): adk, Adenylate kinase (Q6AD15; by sequence model)
- Leptospira biflexa serovar Patoc (strain Patoc 1 / ATCC 23582 / Paris): adk, Adenylate kinase (B0SSF7; by sequence model)
- Leptospira biflexa serovar Patoc (strain Patoc 1 / Ames): adk, Adenylate kinase (B0SA26; by sequence model)
- Leptospira borgpetersenii serovar Hardjo-bovis (strain JB197): adk, Adenylate kinase (Q04PV9; by sequence model)
- Leptospira interrogans serogroup Icterohaemorrhagiae serovar Lai (strain 56601): adk, Adenylate kinase (Q9XD15; by sequence model)
- Leptospira interrogans serogroup Icterohaemorrhagiae serovar copenhageni (strain Fiocruz L1-130): adk, Adenylate kinase (Q72NI2; by sequence model)
- Leptothrix cholodnii (strain ATCC 51168 / LMG 8142 / SP-6) (Leptothrix discophora (strain SP-6)): adk, Adenylate kinase (B1Y6I7; by sequence model)
- Leuconostoc citreum (strain KM20): adk, Adenylate kinase (B1MVZ4; by sequence model)
- Leuconostoc mesenteroides subsp. mesenteroides (strain ATCC 8293 / DSM 20343 / BCRC 11652 / CCM 1803 / JCM 6124 / NCDO 523 / NBRC 100496 / NCIMB 8023 / NCTC 12954 / NRRL B-1118 / 37Y): adk, Adenylate kinase (Q03ZM5; by sequence model)
- Limosilactobacillus fermentum (strain NBRC 3956 / LMG 18251) (Lactobacillus fermentum): adk, Adenylate kinase (B2GDU8; by sequence model)
- Limosilactobacillus reuteri subsp. reuteri (strain JCM 1112) (Lactobacillus reuteri): adk, Adenylate kinase (B2G8V7; by sequence model)
- Listeria innocua serovar 6a (strain ATCC BAA-680 / CLIP 11262): adk, Adenylate kinase (Q927M8; by sequence model)
- Listeria monocytogenes serotype 4a (strain HCC23): adk, Adenylate kinase (B8DB29; by sequence model)
- Listeria monocytogenes serotype 4b (strain CLIP80459): adk, Adenylate kinase (C1KZF9; by sequence model)
- Listeria monocytogenes serotype 4b (strain F2365): adk, Adenylate kinase (Q71WG7; by sequence model)
- Listeria monocytogenes serovar 1/2a (strain ATCC BAA-679 / EGD-e): adk, Adenylate kinase (Q8Y449; by sequence model)
- Listeria welshimeri serovar 6b (strain ATCC 35897 / DSM 20650 / CCUG 15529 / CIP 8149 / NCTC 11857 / SLCC 5334 / V8): adk, Adenylate kinase (A0ALU7; by sequence model)
- Lodderomyces elongisporus (strain ATCC 11503 / CBS 2605 / JCM 1781 / NBRC 1676 / NRRL YB-4239) (Yeast) (Saccharomyces elongisporus): ADK1, Adenylate kinase (A5E598; by sequence model)
- Lysinibacillus sphaericus (strain C3-41): adk, Adenylate kinase (B1HMV9; by sequence model)
- Macaca fascicularis (Crab-eating macaque) (Cynomolgus monkey): AK8, Adenylate kinase 8 (Q4R3W4; by similarity); AK7, Adenylate kinase 7 (Q95JP6; by similarity)
- Magnetococcus marinus (strain ATCC BAA-1437 / JCM 17883 / MC-1): adk, Adenylate kinase (A0L8G8; by sequence model)
- Malacoplasma penetrans (strain HF-2) (Mycoplasma penetrans): adk, Adenylate kinase (Q8EUD3; by sequence model)
- Malassezia globosa (strain ATCC MYA-4612 / CBS 7966) (Dandruff-associated fungus): ADK1, Adenylate kinase (A8PR17; by sequence model)
- Mannheimia succiniciproducens (strain KCTC 0769BP / MBEL55E): adk, Adenylate kinase (Q65UF7; by sequence model)
- Maricaulis maris (strain MCS10) (Caulobacter maris): adk, Adenylate kinase (Q0ANS1; by sequence model)
- Maridesulfovibrio salexigens (strain ATCC 14822 / DSM 2638 / NCIMB 8403 / VKM B-1763) (Desulfovibrio salexigens): adk, Adenylate kinase (C6BV58; by sequence model)
- Marinobacter nauticus (strain ATCC 700491 / DSM 11845 / VT8) (Marinobacter aquaeolei): adk, Adenylate kinase (A1U2U2; by sequence model)
- Marinomonas sp. (strain MWYL1): adk, Adenylate kinase (A6VUQ6; by sequence model)
- Mesocricetus auratus (Golden hamster): Ak1, Adenylate kinase isoenzyme 1 (P86195; by similarity)
- Mesomycoplasma hyopneumoniae (strain 232) (Mycoplasma hyopneumoniae): adk, Adenylate kinase (Q601J4; by sequence model)
- Mesomycoplasma hyopneumoniae (strain 7448) (Mycoplasma hyopneumoniae): adk, Adenylate kinase (Q4A8J1; by sequence model)
- Mesomycoplasma hyopneumoniae (strain J / ATCC 25934 / NCTC 10110) (Mycoplasma hyopneumoniae): adk, Adenylate kinase (Q4AAG0; by sequence model)
- Mesoplasma florum (strain ATCC 33453 / NBRC 100688 / NCTC 11704 / L1) (Acholeplasma florum): adk, Adenylate kinase (Q6F1X3; by sequence model)
- Mesorhizobium japonicum (strain LMG 29417 / CECT 9101 / MAFF 303099) (Mesorhizobium loti (strain MAFF 303099)): adk, Adenylate kinase (Q98N36; by sequence model)
- Metallosphaera sedula (strain ATCC 51363 / DSM 5348 / JCM 9185 / NBRC 15509 / TH2): Msed_2172, Putative adenylate kinase (A4YIQ9; by sequence model)
- Methanocaldococcus jannaschii (strain ATCC 43067 / DSM 2661 / JAL-1 / JCM 10045 / NBRC 100440) (Methanococcus jannaschii): adkA, Adenylate kinase (P43409); MJ1050, Putative adenylate kinase (Q58450; by sequence model)
- Methanocella arvoryzae (strain DSM 22066 / NBRC 105507 / MRE50): adk, Adenylate kinase (Q0W1W4; by sequence model)
- Methanococcoides burtonii (strain DSM 6242 / NBRC 107633 / OCM 468 / ACE-M): adk, Adenylate kinase (Q12ZS7; by sequence model)
- Methanococcus aeolicus (strain ATCC BAA-1280 / DSM 17508 / OCM 812 / Nankai-3): adkA, Adenylate kinase (A6UW35; by sequence model)
- Methanococcus maripaludis (strain C5 / ATCC BAA-1333): adkA, Adenylate kinase (A4FXE7; by sequence model)
- Methanococcus maripaludis (strain C6 / ATCC BAA-1332): adkA, Adenylate kinase (A9AAR7; by sequence model)
- Methanococcus maripaludis (strain C7 / ATCC BAA-1331): adkA, Adenylate kinase (A6VFX9; by sequence model); MmarC7_0782, Putative adenylate kinase (A6VHC3; by sequence model)
- Methanococcus maripaludis (strain DSM 14266 / JCM 13030 / NBRC 101832 / S2 / LL): adkA, Adenylate kinase (Q6LYG0; by sequence model)
- Methanococcus vannielii (strain ATCC 35089 / DSM 1224 / JCM 13029 / OCM 148 / SB): adkA, Adenylate kinase (A6UP41; by sequence model)
- Methanococcus voltae: adkA, Adenylate kinase (P43411)
- Methanoculleus marisnigri (strain ATCC 35101 / DSM 1498 / JR1): adkA, Adenylate kinase (A3CT21; by sequence model)
- Methanopyrus kandleri (strain AV19 / DSM 6324 / JCM 9639 / NBRC 100938): MK1060, Putative adenylate kinase (Q8TWH4; by sequence model); adkA, Adenylate kinase (Q8TZB0; by sequence model)
- Methanosarcina acetivorans (strain ATCC 35395 / DSM 2834 / JCM 12185 / C2A): MA_3730, Putative adenylate kinase (Q8TJQ0; by sequence model); adk, Adenylate kinase (Q8TRS3; by sequence model)
- Methanosarcina barkeri (strain Fusaro / DSM 804): Mbar_A0258, Putative adenylate kinase (Q46FV0; by sequence model); adk, Adenylate kinase (Q46GB9; by sequence model)
- Methanosarcina mazei (strain ATCC BAA-159 / DSM 3647 / Goe1 / Go1 / JCM 11833 / OCM 88) (Methanosarcina frisia): adk, Adenylate kinase (Q8PV26; by sequence model); MM_0625, Putative adenylate kinase (Q8PZ69; by sequence model)
- Methanothermobacter thermautotrophicus (strain ATCC 29096 / DSM 1053 / JCM 10044 / NBRC 100330 / Delta H) (Methanobacterium thermoautotrophicum): adkA, Adenylate kinase (O26135); MTH_1619, Putative adenylate kinase (O27656; by sequence model)
- Methanothermococcus thermolithotrophicus (Methanococcus thermolithotrophicus): adkA, Adenylate kinase (P43410)
- Methanothrix thermoacetophila (strain DSM 6194 / JCM 14653 / NBRC 101360 / PT) (Methanosaeta thermophila): adk, Adenylate kinase (A0B9A2; by sequence model)
- Methanotorris igneus (Methanococcus igneus): adkA, Adenylate kinase (P43408)
- Methylibium petroleiphilum (strain ATCC BAA-1232 / LMG 22953 / PM1): adk, Adenylate kinase (A2SIQ4; by sequence model)
- Methylobacillus flagellatus (strain ATCC 51484 / DSM 6875 / VKM B-1610 / KT): adk, Adenylate kinase (Q1GZB7; by sequence model)
- Methylobacterium nodulans (strain LMG 21967 / CNCM I-2342 / ORS 2060): adk, Adenylate kinase (B8IT32; by sequence model)
- Methylobacterium radiotolerans (strain ATCC 27329 / DSM 1819 / JCM 2831 / NBRC 15690 / NCIMB 10815 / 0-1): adk, Adenylate kinase (B1LWQ5; by sequence model)
- Methylocella silvestris (strain DSM 15510 / CIP 108128 / LMG 27833 / NCIMB 13906 / BL2): adk, Adenylate kinase (B8ELE2; by sequence model)
- Methylococcus capsulatus (strain ATCC 33009 / NCIMB 11132 / Bath): adk, Adenylate kinase (Q606F1; by sequence model)
- Methylorubrum extorquens (strain CM4 / NCIMB 13688) (Methylobacterium extorquens): adk, Adenylate kinase (B7L0S9; by sequence model)
- Methylorubrum extorquens (strain PA1) (Methylobacterium extorquens): adk, Adenylate kinase (A9W4R9; by sequence model)
- Methylorubrum populi (strain ATCC BAA-705 / NCIMB 13946 / BJ001) (Methylobacterium populi): adk, Adenylate kinase (B1Z772; by sequence model)
- Meyerozyma guilliermondii (strain ATCC 6260 / CBS 566 / DSM 6381 / JCM 1539 / NBRC 10279 / NRRL Y-324) (Yeast) (Candida guilliermondii): ADK1, Adenylate kinase (A5DC72; by sequence model)
- Micrococcus luteus (Micrococcus lysodeikticus): adk, Adenylate kinase (P33107; by sequence model)
- Micrococcus luteus (strain ATCC 4698 / DSM 20030 / JCM 1464 / CCM 169 / CCUG 5858 / IAM 1056 / NBRC 3333 / NCIMB 9278 / NCTC 2665 / VKM Ac-2230) (Micrococcus lysodeikticus): adk, Adenylate kinase (C5CC42; by sequence model)
- Moorella thermoacetica (strain ATCC 39073 / JCM 9320): adk, Adenylate kinase (Q2RFR8; by sequence model)
- Mus musculus (Mouse): Ak9, Adenylate kinase 9 (G3UYQ4; by similarity); Ak8, Adenylate kinase 8 (Q32M07; by similarity); Ak6, Adenylate kinase isoenzyme 6 (Q8VCP8; by sequence model); Ak5, Adenylate kinase isoenzyme 5 (Q920P5; by similarity); Ak7, Adenylate kinase 7 (Q9D2H2; by similarity); Ak1, Adenylate kinase isoenzyme 1 (Q9R0Y5; by similarity); Ak2, Adenylate kinase 2, mitochondrial (Q9WTP6; by sequence model); Ak4, Adenylate kinase 4, mitochondrial (Q9WUR9; by similarity)
- Mycobacterium bovis (strain ATCC BAA-935 / AF2122/97): adk, Adenylate kinase (P69439; by sequence model)
- Mycobacterium bovis (strain BCG / Pasteur 1173P2): adk, Adenylate kinase (A1KGL4; by sequence model)
- Mycobacterium bovis (strain BCG / Tokyo 172 / ATCC 35737 / TMC 1019): adk, Adenylate kinase (C1AL67; by sequence model)
- Mycobacterium leprae (strain Br4923): adk, Adenylate kinase (B8ZS96; by sequence model)
- Mycobacterium leprae (strain TN): adk, Adenylate kinase (O33007; by sequence model)
- Mycobacterium marinum (strain ATCC BAA-535 / M): adk, Adenylate kinase (B2HCV5; by sequence model)
- Mycobacterium sp. (strain JLS): adk, Adenylate kinase (A3PVF5; by sequence model)
- Mycobacterium sp. (strain KMS): adk, Adenylate kinase (A1UBR9; by sequence model)
- Mycobacterium sp. (strain MCS): adk, Adenylate kinase (Q1BD73; by sequence model)
- Mycobacterium tuberculosis (strain ATCC 25177 / H37Ra): adk, Adenylate kinase (A5U0B9; by sequence model)
- Mycobacterium tuberculosis (strain CDC 1551 / Oshkosh): adk, Adenylate kinase (P9WKF4; by sequence model)
- Mycobacterium ulcerans (strain Agy99): adk, Adenylate kinase (A0PM98; by sequence model)
- Mycobacteroides abscessus (strain ATCC 19977 / DSM 44196 / CCUG 20993 / CIP 104536 / JCM 13569 / NCTC 13031 / TMC 1543 / L948) (Mycobacterium abscessus): adk, Adenylate kinase (B1MGB3; by sequence model)
- Mycolicibacterium paratuberculosis (strain ATCC BAA-968 / K-10) (Mycobacterium paratuberculosis): adk, Adenylate kinase (Q73S77; by sequence model)
- Mycolicibacterium smegmatis (strain ATCC 700084 / mc(2)155) (Mycobacterium smegmatis): adk, Adenylate kinase (A0QSH8; by sequence model)
- Mycolicibacterium vanbaalenii (strain DSM 7251 / JCM 13017 / BCRC 16820 / KCTC 9966 / NRRL B-24157 / PYR-1) (Mycobacterium vanbaalenii): adk, Adenylate kinase (A1T4T2; by sequence model)
- Mycoplasma capricolum subsp. capricolum (strain California kid / ATCC 27343 / NCTC 10154): adk, Adenylate kinase (P10251; by sequence model)
- Mycoplasma mobile (strain ATCC 43663 / 163K / NCTC 11711) (Mesomycoplasma mobile): adk, Adenylate kinase (Q6KI35; by sequence model)
- Mycoplasma mycoides subsp. mycoides SC (strain CCUG 32753 / NCTC 10114 / PG1): adk, Adenylate kinase (Q6MSP5; by sequence model)
- Mycoplasmoides gallisepticum (strain R(low / passage 15 / clone 2)) (Mycoplasma gallisepticum): adk, Adenylate kinase (O52352; by sequence model)
- Mycoplasmoides genitalium (strain ATCC 33530 / DSM 19775 / NCTC 10195 / G37) (Mycoplasma genitalium): adk, Adenylate kinase (P47417; by sequence model)
- Mycoplasmoides pneumoniae (strain ATCC 29342 / M129 / Subtype 1) (Mycoplasma pneumoniae): adk, Adenylate kinase (Q50299; by sequence model)
- Mycoplasmopsis pulmonis (strain UAB CTIP) (Mycoplasma pulmonis): adk, Adenylate kinase (Q98Q02; by sequence model)
- Mycosarcoma maydis (Corn smut fungus) (Ustilago maydis): ADK1, Adenylate kinase (Q4PCS5; by sequence model)
- Natranaerobius thermophilus (strain ATCC BAA-1301 / DSM 18059 / JW/NM-WN-LF): adk, Adenylate kinase (B2A4G2; by sequence model)
- Natronomonas pharaonis (strain ATCC 35678 / DSM 2160 / CIP 103997 / JCM 8858 / NBRC 14720 / NCIMB 2260 / Gabara) (Halobacterium pharaonis): adk1, Adenylate kinase (Q3IMW0; by sequence model); adk2, Putative adenylate kinase (Q3IRT0; by sequence model)
- Nautilia profundicola (strain ATCC BAA-1463 / DSM 18972 / AmH): adk, Adenylate kinase (B9L9Y8; by sequence model)
- Neisseria animalis: adk, Adenylate kinase (Q59591; by sequence model)
- Neisseria cinerea: adk, Adenylate kinase (Q59594; by sequence model)
- Neisseria flavescens: adk, Adenylate kinase (Q59596; by sequence model)
- Neisseria gonorrhoeae: adk, Adenylate kinase (P49979; by sequence model)
- Neisseria gonorrhoeae (strain ATCC 700825 / FA 1090): adk, Adenylate kinase (Q5F9J3; by sequence model)
- Neisseria gonorrhoeae (strain NCCP11945): adk, Adenylate kinase (B4RKA2; by sequence model)
- Neisseria lactamica: adk, Adenylate kinase (Q59615; by sequence model)
- Neisseria meningitidis: adk, Adenylate kinase (P0DH56; by sequence model)
- Neisseria meningitidis serogroup A / serotype 4A (strain DSM 15465 / Z2491): adk, Adenylate kinase (P0A0U6; by sequence model)
- Neisseria meningitidis serogroup B (strain ATCC BAA-335 / MC58): adk, Adenylate kinase (P0A0U7; by sequence model)
- Neisseria meningitidis serogroup B / serotype 15 (strain H44/76): adk, Adenylate kinase (E6MY99; by sequence model)
- Neisseria meningitidis serogroup C (strain 053442): adk, Adenylate kinase (A9M3Q2; by sequence model)
- Neisseria meningitidis serogroup C / serotype 2a (strain ATCC 700532 / DSM 15464 / FAM18): adk, Adenylate kinase (A1KT73; by sequence model)
- Neisseria mucosa: adk, Adenylate kinase (P49981; by sequence model)
- Neisseria pharyngis: adk, Adenylate kinase (Q59628; by sequence model)
- Neisseria polysaccharea: adk, Adenylate kinase (Q59627; by sequence model)
- Neurospora crassa (strain ATCC 24698 / 74-OR23-1A / CBS 708.71 / DSM 1257 / FGSC 987): adk-1, Adenylate kinase (Q9HE76; by sequence model)
- Nitratidesulfovibrio vulgaris (strain ATCC 29579 / DSM 644 / CCUG 34227 / NCIMB 8303 / VKM B-1760 / Hildenborough) (Desulfovibrio vulgaris): adk, Adenylate kinase (Q72AR0; by sequence model)
- Nitratidesulfovibrio vulgaris (strain DSM 19637 / Miyazaki F) (Desulfovibrio vulgaris): adk, Adenylate kinase (B8DPG3; by sequence model)
- Nitratiruptor sp. (strain SB155-2): adk, Adenylate kinase (A6Q322; by sequence model)
- Nitrobacter hamburgensis (strain DSM 10229 / NCIMB 13809 / X14): adk, Adenylate kinase (Q1QN09; by sequence model)
- Nitrobacter winogradskyi (strain ATCC 25391 / DSM 10237 / CIP 104748 / NCIMB 11846 / Nb-255): adk, Adenylate kinase (Q3SSU5; by sequence model)
- Nitrosococcus oceani (strain ATCC 19707 / BCRC 17464 / JCM 30415 / NCIMB 11848 / C-107): adk, Adenylate kinase (Q3J7A3; by sequence model)
- Nocardia farcinica (strain IFM 10152): adk, Adenylate kinase (Q5Z1Q1; by sequence model)
- Nocardioides sp. (strain ATCC BAA-499 / JS614): adk, Adenylate kinase (A1SNJ7; by sequence model)
- Nostoc sp. (strain PCC 7120 / SAG 25.82 / UTEX 2576): adk1, Adenylate kinase 1 (Q8YPJ8; by sequence model); adk2, Adenylate kinase 2 (Q8Z0M3; by sequence model)
- Novosphingobium aromaticivorans (strain ATCC 700278 / DSM 12444 / CCUG 56034 / CIP 105152 / NBRC 16084 / F199): adk, Adenylate kinase (Q2G8V9; by sequence model)
- Oceanobacillus iheyensis (strain DSM 14371 / CIP 107618 / JCM 11309 / KCTC 3954 / HTE831): adk, Adenylate kinase (Q8ETW3; by sequence model)
- Oenococcus oeni (strain ATCC BAA-331 / PSU-1): adk, Adenylate kinase (Q04G65; by sequence model)
- Onion yellows phytoplasma (strain OY-M): adk, Adenylate kinase (Q6YR01; by sequence model)
- Orientia tsutsugamushi (strain Boryong) (Rickettsia tsutsugamushi): adk, Adenylate kinase (A5CCJ2; by sequence model)
- Orientia tsutsugamushi (strain Ikeda) (Rickettsia tsutsugamushi): adk, Adenylate kinase (B3CT26; by sequence model)
- Oryctolagus cuniculus (Rabbit): AK1, Adenylate kinase isoenzyme 1 (P00569; by similarity); AK6, Adenylate kinase isoenzyme 6 (Q9TTU2; by sequence model)
- Oryza sativa subsp. japonica (Rice): ADK-A, Adenylate kinase 3 (Q08479; by similarity); ADK-B, Adenylate kinase 4 (Q08480; by similarity); Os08g0288200, Probable adenylate kinase 5, chloroplastic (Q0J6P7; by similarity); Os03g0130400, Probable adenylate kinase 1, chloroplastic (Q10S93; by similarity); Os08g0109300, Probable adenylate kinase 2, chloroplastic (Q6ZC69; by similarity); Os08g0118900, Probable adenylate kinase 7, mitochondrial (Q6ZJ48; by similarity); Os04g0671100, Probable adenylate kinase 6, chloroplastic (Q7XR47; by similarity)
- Parabacteroides distasonis (strain ATCC 8503 / DSM 20701 / CIP 104284 / JCM 5825 / NCTC 11152): adk, Adenylate kinase (A6LD69; by sequence model)
- Paraburkholderia phymatum (strain DSM 17167 / CIP 108236 / LMG 21445 / STM815) (Burkholderia phymatum): adk, Adenylate kinase (B2JDV1; by sequence model)
- Paraburkholderia phytofirmans (strain DSM 17436 / LMG 22146 / PsJN) (Burkholderia phytofirmans): adk, Adenylate kinase (B2T6M4; by sequence model)
- Paraburkholderia xenovorans (strain LB400): adk, Adenylate kinase (Q13UR8; by sequence model)
- Paracidovorax citrulli (strain AAC00-1) (Acidovorax citrulli): adk, Adenylate kinase (A1TQ96; by sequence model)
- Paracoccus denitrificans: adk, Adenylate kinase (P10772; by sequence model)
- Paracoccus denitrificans (strain Pd 1222): adk, Adenylate kinase (A1B049; by sequence model)
- Paramagnetospirillum magneticum (strain ATCC 700264 / AMB-1) (Magnetospirillum magneticum): adk, Adenylate kinase (Q2W2L1; by sequence model)
- Parastagonospora nodorum (strain SN15 / ATCC MYA-4574 / FGSC 10173) (Glume blotch fungus) (Phaeosphaeria nodorum): ADK1, Adenylate kinase (Q0V3D5; by sequence model)
- Parasynechococcus marenigrum (strain WH8102): adk, Adenylate kinase (Q7U4I1; by sequence model)
- Parvibaculum lavamentivorans (strain DS-1 / DSM 13023 / NCIMB 13966): adk, Adenylate kinase (A7HWT2; by sequence model)
- Pasteurella multocida (strain Pm70): adk, Adenylate kinase (P57837; by sequence model)
- Pectobacterium atrosepticum (strain SCRI 1043 / ATCC BAA-672) (Erwinia carotovora subsp. atroseptica): adk, Adenylate kinase (Q6D7Z5; by sequence model)
- Pectobacterium carotovorum subsp. carotovorum (strain PC1): adk, Adenylate kinase (C6DB87; by sequence model)
- Pelagibacter ubique (strain HTCC1062): adk, Adenylate kinase (Q4FLN8; by sequence model)
- Pelobacter propionicus (strain DSM 2379 / NBRC 103807 / OttBd1): adk, Adenylate kinase (A1ALW2; by sequence model)
- Pelodictyon phaeoclathratiforme (strain DSM 5477 / BU-1): adk, Adenylate kinase (B4SA64; by sequence model)
- Petrotoga mobilis (strain DSM 10674 / SJ95): adk, Adenylate kinase (A9BFZ7; by sequence model)
- Phenylobacterium zucineum (strain HLK1): adk, Adenylate kinase (B4R8N8; by sequence model)
- Phocaeicola vulgatus (strain ATCC 8482 / DSM 1447 / JCM 5826 / CCUG 4940 / NBRC 14291 / NCTC 11154) (Bacteroides vulgatus): adk, Adenylate kinase (A6L0Z9; by sequence model)
